cyanazine
Homo sapiens, Comparative Toxicogenomics Database, MeSH C007168

Cyanazine binds to protein:
- ESR1 (PMID 8858116)
- ESR2 (PMID 12224631)

Cyanazine affects the expression of mRNA:
- GPER1 (PMID 26955487)

Cyanazine results in decreased activity of protein:
- PDE4A (PMID 21251949)

Cyanazine affects the activity of protein:
- PDE5A (PMID 21251949)

Interactions in context:
- cyanazine inhibits the reaction [Estradiol binds to and results in increased activity of ESR1 protein] (PMID 8858116)

Effects on cell and tissue processes:
- cyanazine results in decreased cytoplasm protein quality control by the ubiquitin-proteasome system, in Cell Line, Tumor (PMID 23988235)
- [sodium arsenite affects heterocycle metabolic process] which results in decreased abundance of cyanazine, in Hep G2 Cells (PMID 38734222)
